Regulon: GlnR regulon
Organism: Bacillus pumilus SAFR-032
Source: RegPrecise 3
Regulator type: Transcription factor
Regulation mode: repressor
Size: 3 genes in 2 operons
Method: comparative genomics reconstruction; positions are relative to the first gene's start codon
Biological process: Nitrogen assimilation
Effector: Feedback-inhibited GlnA, glutamine synthetase
Regulator family: MerR
Regulator locus tag: BPUM_1636
Regulog: GlnR - Bacillales

Regulated operons:
- glnR-glnA. Sites: ATGTTAATATTCCTAACAT at -83 (score 5.3); TTGACATATAATATAACAT at -60 (score 5.1); ATATAATATAACATGACAT at -55 (score 4.6). Genes: glnR (BPUM_1636): Transcriptional regulator of nitrogen excess response, MerR family; glnA (BPUM_1637): Glutamine synthetase type I (EC 6.3.1.2).
- tnrA. Sites: TTGTCAACTTTCCTTCCAT at -122 (score 4.3); GTGTTATATTTTCTAACAA at -81 (score 4.9). Genes: tnrA (BPUM_1230): Transcriptional regulator of nitrogen assimilation, MerR family.
